DENR (Homo sapiens): relations recorded in Comparative Toxicogenomics Database
Gene-to-gene relations here were derived automatically, often by joining two papers through a shared chemical. They need not mean that one gene acts on the other.

DENR has its expression controlled by FGF2 [PMID 37664457].
DENR has its state changed by OGA.
DENR is affected by (-)-epigallocatechin 3-gallate [PMID 22079256]; 2,3,7,8-tetrachlorodibenzodioxine [PMID 17101203]; 2-methylcholine [PMID 21179406]; 4,4'-sulfonyldiphenol [PMID 34186270]; FR900359 [PMID 37730182]; Lactic Acid [PMID 30851411]; aristolochic acid A [PMID 33212167]; atrazine [PMID 22378314]; bisphenol A [PMID 34186270]; carbamazepine [PMID 25979313]; cobalt dichloride [PMID 19320972]; copper(II) sulfate [PMID 19549813]; coumestrol [PMID 19167446]; crocidolite asbestos [PMID 29523930]; cyclosporin A [PMID 25562108]; enzyme inhibitor [PMID 23301498]; ethyl methanesulfonate [PMID 23649840]; formaldehyde [PMID 20655997]; hydrogen peroxide [PMID 21179406]; irinotecan [PMID 18927307]; ivermectin [PMID 32959892]; methyl methanesulfonate [PMID 23649840, 26011545]; methylmercury chloride [PMID 28001369]; nickel atom [PMID 25583101]; paracetamol [PMID 21420995].
DENR is affected by potassium chromate [PMID 22079256]; quercetin [PMID 19729006, 21632981]; ribonucleotide; testosterone [PMID 33359661]; valproic acid [PMID 23179753, 25979313]; vanadyl sulfate [PMID 16330358].